Ortholog: F-type H+-transporting ATPase subunit j
KEGG ortholog K02142
Symbol: ATPeFJ, ATP18

## Pathways
* Oxidative phosphorylation (map00190)
* Metabolic pathways (map01100)

## Modules
* F-type ATPase, eukaryotes (M00158)

## Genes in model organisms
* Saccharomyces cerevisiae (budding yeast): ATP18
* Schizosaccharomyces pombe (fission yeast): atp18

## Cross-references
* TC: 3.A.2.1
